# TFCP2L1 (transcription factor CP2 like 1)

Organism: Homo sapiens
Source: PhosphoSitePlus regulatory sites

Modified sites with a known effect (1):
- K30 sumoylation: VLALPIFkQEEPQLS | domain CP2 | process: transcription, inhibited | PMID 20661472

Protein type: DNA-binding
UniProt: Q9NZI6
